MNXR200487: reaction in the MetaNetX namespace

Reaction: verazine (MNXM145274) + H(+) (MNXM1) + H2O (WATER) = 22-oxo-26-aminocholesterol (MNXM1560125)
Mass and charge balanced.
Compounds:
- verazine (MNXM145274; chebi:230592), C27H43NO, charge 0, SMILES C[C@H]1CCC([C@@H](C)[C@H]2CC[C@H]3[C@@H]4CC=C5C[C@@H](O)CC[C@]5(C)[C@H]4CC[C@]23C)=NC1
- H(+) (MNXM1; mnx:PROTON), H, charge 1, SMILES [H+]
- H2O (WATER; mnx:WATER), H2O, charge 0, SMILES [H]O[H]
- 22-oxo-26-aminocholesterol (MNXM1560125; metacycM:CPD-26584), C27H46NO2, charge 1, SMILES CC(C[NH3+])CCC(=O)[C@@H](C)[C@H]1CC[C@H]2[C@@H]3CC=C4C[C@@H](O)CC[C@]4(C)[C@H]3CC[C@]12C

The same reaction in each source database:
- MetaCyc RXN-24030: 22-oxo-26-aminocholesterol => verazine + H2O + H+
